Biotin biosynthesis in Burkholderia mallei (strain NCTC 10247)

Class: Cofactor biosynthesis

Member: 8-amino-7-oxononanoate synthase, gene bioF (BMA10247_2271), UniProt A3MNG3, EC 2.3.1.47
  6-carboxyhexanoyl-[ACP] + L-alanine + H(+) = (8S)-8-amino-7-oxononanoate + holo-[ACP] + CO2 [RHEA:42288]
  Cofactors: pyridoxal 5'-phosphate
  Evidence for the pathway: by sequence model

Sub-pathway: biotin from 7,8-diaminononanoate
Step 1 of 2: ATP-dependent dethiobiotin synthetase BioD, gene bioD (BMA10247_2270), UniProt A3MNG2, EC 6.3.3.3
  (7R,8S)-7,8-diammoniononanoate + CO2 + ATP = (4R,5S)-dethiobiotin + ADP + phosphate + 3 H(+) [RHEA:15805]
  Cofactors: Mg(2+)
  Location: Cytoplasm
  Function: Catalyzes a mechanistically unusual reaction, the ATP-dependent insertion of CO2 between the N7 and N8 nitrogen atoms of 7,8-diaminopelargonic acid (DAPA, also called 7,8-diammoniononanoate) to form a ureido ring.
  Evidence for the pathway: by sequence model
Step 2 of 2: Biotin synthase, gene bioB (BMA10247_2269), UniProt A3MNG1, EC 2.8.1.6
  (4R,5S)-dethiobiotin + (sulfur carrier)-SH + 2 reduced [2Fe-2S]-[ferredoxin] + 2 S-adenosyl-L-methionine = (sulfur carrier)-H + biotin + 2 5'-deoxyadenosine + 2 L-methionine + 2 oxidized [2Fe-2S]-[ferredoxin] [RHEA:22060]
  Cofactors: [4Fe-4S] cluster, [2Fe-2S] cluster
  Function: Catalyzes the conversion of dethiobiotin (DTB) to biotin by the insertion of a sulfur atom into dethiobiotin via a radical-based mechanism.
  Evidence for the pathway: by sequence model
